Will We Unlock the Benefit of Metformin for Patients with Lung Cancer? Lessons from Current Evidence and New Hypotheses
Will We Unlock the Benefit of Metformin for Patients with Lung Cancer? Lessons from Current Evidence and New Hypotheses. Pedro Barrios-Bernal, et al. Pharmaceuticals (Basel). 2022 Jul;15(7):786. PMC9318003, F2

Metformin effects in the interplay between EGFR, IGFR, and AMPK pathways. Mutated EGFR and IGF pathways can increase PI3K activity, through activation of PKB/AKT, stimulating the rest of the pathway, and, also, these kinases can promote the glycolytic cell phenotype through HIF1α expression by the stimulation of mTOR and its downstream effectors. This effect promotes the translocation and increasing the expression of GLUT1 and HKs, giving cells a greater glycolytic potential. When metformin treatment is incorporated by OCTs, it can inhibit mTOR activity through AMPK activation, increasing TSC2/RHEB function, and these processes can attenuate protein synthesis that is promoted by mTOR and its effectors. LKB1 can also increase its activity through calcium-dependent processes or through the influence of SIRT1. LKB1 activation leads to increased AMPK activity associated with an inhibition of membrane EGFR and IGFR activity, and metformin has also shown direct inhibition of expression of both transmembrane receptors. (Created with BioRender.com).

Automatic matches of the figure's words to Homo sapiens gene names (unchecked): SIRT1, TSC2, TSC1, ERBB2, EGF, RHEB, MTOR, HIF1A
